A KEGG ortholog group

The ortholog described above: synapse differentiation-inducing gene protein 1-like
KEGG ortholog K23906
Symbol: SYNDIG1L

Genes in model organisms
* Homo sapiens (human): SYNDIG1L
* Rattus norvegicus (rat): Syndig1l
